# 4-hydroxyproline betaine 2-epimerase
EC 5.1.1.22
Class: Isomerases > Racemases and epimerases > Acting on amino acids and derivatives
Systematic name: 4-hydroxyproline betaine 2-epimerase
Also called: hpbD (gene name); Hyp-B 2-epimerase; (4R)-4-hydroxyproline betaine 2-epimerase

Reaction:
(1) trans-4-hydroxy-L-proline betaine = cis-4-hydroxy-D-proline betaine
(2) L-proline betaine = D-proline betaine

Reactions in KEGG:
(-)-Betonicine <=> Turicine (R11630)
Stachydrine <=> D-Proline betaine (R11631)

Substrates:
trans-4-hydroxy-L-proline betaine; L-proline betaine

Products:
cis-4-hydroxy-D-proline betaine; D-proline betaine

Comment:
The enzyme, characterized from the bacteria Pelagibaca bermudensis and Paracoccus denitrificans, specifically catalyses racemization of trans-4-hydroxy-L-proline betaine and L-proline betaine at the C-2 position.

Orthologs:
4-hydroxyproline betaine 2-epimerase (hpbD, K21617)

History:
EC 5.1.1.22 created 2017

References:
Zhao S et al. Discovery of new enzymes and metabolic pathways by using structure and genome context. Nature 502:698-702 (2013) PMID:24056934
Kumar R et al. Prediction and biochemical demonstration of a catabolic pathway for the osmoprotectant proline betaine. MBio 5:e00933-13 (2014) PMID:24520058
